TAC1 (tachykinin, precursor 1)
Signalling relations curated in SPIKE. Organism: Homo sapiens.

Upstream: MIR206 inhibits (-) TAC1. activity assay [Greco 2007, PMID 17855557]
Interacts with: BAG6 (IP) [PMID 16169070, 16713569]; SESTD1 (Y2H) [PMID 16169070]